Pathway: tRNA-queuosine biosynthesis
Organism: Brucella melitensis biotype 2 (strain ATCC 23457)

Class: tRNA modification

Member: S-adenosylmethionine:tRNA ribosyltransferase-isomerase, gene queA (BMEA_A1137), UniProt C0RJ65, EC 2.4.99.17
  7-aminomethyl-7-carbaguanosine(34) in tRNA + S-adenosyl-L-methionine = epoxyqueuosine(34) in tRNA + adenine + L-methionine + 2 H(+) [RHEA:32155]
  Location: Cytoplasm
  Function: Transfers and isomerizes the ribose moiety from AdoMet to the 7-aminomethyl group of 7-deazaguanine (preQ1-tRNA) to give epoxyqueuosine (oQ-tRNA).
  Evidence for the pathway: by sequence model
Member: NADPH-dependent 7-cyano-7-deazaguanine reductase, gene queF (BMEA_A1227), UniProt C0RJF0, EC 1.7.1.13
  7-aminomethyl-7-carbaguanine + 2 NADP(+) = 7-cyano-7-carbaguanine + 2 NADPH + 3 H(+) [RHEA:13409]
  Location: Cytoplasm
  Evidence for the pathway: by sequence model
